Enzyme: 2,4-dienoyl-CoA reductase [(3E)-enoyl-CoA-producing]
EC 1.3.1.124
Class: Oxidoreductases > Acting on the CH-CH group of donors > With NAD+ or NADP+ as acceptor
Systematic name: (3E)-3-enoyl-CoA:NADP+ 4-oxidoreductase
Also called: SPS19 (gene name); DECR1 (gene name); DECR2 (gene name); Delta2,Delta4-dienoyl-CoA reductase (ambiguous)

Reaction:
(1) a (3E)-3-enoyl-CoA + NADP+ = a (2E,4E)-2,4-dienoyl-CoA + NADPH + H+
(2) a (3E)-3-enoyl-CoA + NADP+ = a (2E,4Z)-2,4-dienoyl-CoA + NADPH + H+

Reactions in KEGG:
(3E)-3-Enoyl-CoA + NADP+ <=> (2E,4E)-2,4-Dienoyl-CoA + NADPH + H+ (R12629)
(3E)-3-Enoyl-CoA + NADP+ <=> (2E,4Z)-2,4-Dienoyl-CoA + NADPH + H+ (R12630)

Substrates:
(3E)-3-enoyl-CoA; NADP+

Products:
(2E,4E)-2,4-dienoyl-CoA; NADPH; H+; (2E,4Z)-2,4-dienoyl-CoA

Comment:
This enzyme, characterized from eukaryotic organisms, catalyses the reduction of either (2E,4E)-2,4-dienoyl-CoA or (2E,4Z)-2,4-dienoyl-CoA to (3E)-3-enoyl-CoA. The best substrates for the enzyme from bovine liver have a chain-length of 8 or 10 carbons. Mammals possess both mitochondrial and peroxisomal variants of this enzyme. cf. EC 1.3.1.34, 2,4-dienoyl-CoA reductase [(2E)-enoyl-CoA-producing].

Orthologs:
2,4-dienoyl-CoA reductase [(3E)-enoyl-CoA-producing], peroxisomal (DECR2, SPS19, K13237): human DECR2; budding yeast SPS19; Arabidopsis AT2G07640, SDRB
2,4-dienoyl-CoA reductase [(3E)-enoyl-CoA-producing], mitochondrial (DECR1, K13236): human DECR1

History:
EC 1.3.1.124 created 2020

References:
Kunau WH and Dommes P. Degradation of unsaturated fatty acids. Identification of intermediates in the degradation of cis-4-decenoly-CoA by extracts of beef-liver mitochondria. Eur J Biochem 91:533-44 (1978) PMID:729581
Dommes V et al. Purification by affinity chromatography of 2,4-dienoyl-CoA reductases from bovine liver and Escherichia coli. Eur J Biochem 125:335-41 (1982) PMID:6749495
Gurvitz A et al. The Saccharomyces cerevisiae peroxisomal 2,4-dienoyl-CoA reductase is encoded by the oleate-inducible gene SPS19. J Biol Chem 272:22140-7 (1997) PMID:9268358
Geisbrecht BV et al. The mouse gene PDCR encodes a peroxisomal delta(2), delta(4)-dienoyl-CoA reductase. J Biol Chem 274:25814-20 (1999) PMID:10464321
De Nys K et al. Characterisation of human peroxisomal 2,4-dienoyl-CoA reductase. Biochim Biophys Acta 1533:66-72 (2001) PMID:11514237
Alphey MS et al. Structure and reactivity of human mitochondrial 2,4-dienoyl-CoA reductase: enzyme-ligand interactions in a distinctive short-chain reductase active site. J Biol Chem 280:3068-77 (2005) PMID:15531764
